Curated chemical-gene interactions, Comparative Toxicogenomics Database
Organism: Rattus norvegicus

Effects on cell and tissue processes:
- [1,2-bis(2,4,6-tribromophenoxy)ethane affects cellular metabolic process] which results in increased abundance of the compound, in Serum (PMID 38969211)

Compound: tetraglyme (MeSH C441631)
